Organism: Homo sapiens
Source: UbiBrowser, known E3 ligase substrates

Substrates (10):
- HLA-DRA (major histocompatibility complex, class II, DR alpha)
- HLA-DRB5 (major histocompatibility complex, class II, DR beta 5)
- CD86 (CD86 molecule): PMID 21220452
- FASN (fatty acid synthase)
- TFRC (transferrin receptor)
- HLA-DRB4 (major histocompatibility complex, class II, DR beta 4)
- CD4 (CD4 molecule): PMID 22199232
- HLA-DRB1 (major histocompatibility complex, class II, DR beta 1)
- HLA-DRB3 (major histocompatibility complex, class II, DR beta 3)
- CIITA (class II major histocompatibility complex transactivator): PMID 19880452

E3 family: RING
E3 ubiquitin ligase: MARCHF1 (membrane associated ring-CH-type finger 1)
